# Autographiviridae DNA-directed DNA polymerase
KEGG ortholog K21238
Symbol: gp5
EC: 2.7.7.7

Pathways
Viral replication (map03240)

Functional classification
KEGG Orthology (KO) > Brite Hierarchies > Viral protein families > Viral proteins
Enzymes > 2. Transferases > 2.7  Transferring phosphorus-containing groups > 2.7.7  Nucleotidyltransferases > 2.7.7.7  DNA-directed DNA polymerase
Viral proteins > dsDNA viruses (phages) > Escherichia phage
DNA polymerases [br01612.html] > DNA polymerases in prokaryotes, eukaryotes and viruses

Cross-references
GO: 0003887

References
Tabor S and Richardson CC. Selective inactivation of the exonuclease activity of bacteriophage T7 DNA polymerase by in vitro mutagenesis. J Biol Chem 264:6447-58 (1989) PMID:2703498
Notarnicola SM et al. The acidic carboxyl terminus of the bacteriophage T7 gene 4 helicase/primase interacts with T7 DNA polymerase. J Biol Chem 272:18425-33 (1997) PMID:9218486
